Ortholog: apolipoprotein C-IV
KEGG ortholog K25362
Symbol: APOC4

[Genes in model organisms]
  Homo sapiens (human): APOC4
